Reactions of EC class 4.3.99 outside named pathways (BKMS-react)

-  (EC 4.3.99): 2'-deoxymugineate + H2O = avenate A
   note: natural substrates
   ids: MetaCyc RXN-18075